TOMM40: pathway-derived functional interactions
Reactome functional interaction network. Organism: Homo sapiens.

TOMM40 acts on [catalysis] PINK1.
TOMM40 is acted on by [catalysis, same complex] TOMM20, TOMM22, TOMM5, TOMM6, TOMM7, TOMM70.